A mathematical model

- Nephrin dimer:IQGAP1 [plasma membrane] [plasma membrane]: symbol species_451398; Reactome R-HSA-451398; Reactome R-MMU-451398; Reactome R-RNO-451398; Reactome R-CFA-451398; Reactome R-BTA-451398; Reactome R-SSC-451398; Reactome R-DRE-451398; Reactome R-CEL-451398. Derived from a Reactome Complex. Here is Reactomes nested structure for this complex: (2xO60500, Q96J84, P46940). Reactome uses a nested structure for complexes, which cannot be fully represented in SBML Level 3 Version 1 core
- NPHS1 dimer:KIRREL:FYN [plasma membrane] [plasma membrane]: symbol species_8981533; Reactome R-HSA-8981533; Reactome R-MMU-8981533; Reactome R-RNO-8981533; Reactome R-CFA-8981533; Reactome R-BTA-8981533; Reactome R-SSC-8981533; Reactome R-DRE-8981533; Reactome R-DME-8981533. Derived from a Reactome Complex. Here is Reactomes nested structure for this complex: (2xO60500, Q96J84, P06241). Reactome uses a nested structure for complexes, which cannot be fully represented in SBML Level 3 Version 1 core
- Necl-1:Nectin-3 trans heterodimer [cell junction] [cell junction]: symbol species_420577; Reactome R-HSA-420577; Reactome R-MMU-420577; Reactome R-RNO-420577; Reactome R-CFA-420577; Reactome R-BTA-420577; Reactome R-SSC-420577; Reactome R-DRE-420577; Reactome R-XTR-420577. Derived from a Reactome Complex. Here is Reactomes nested structure for this complex: (Q9NQS3, Q8N126). Reactome uses a nested structure for complexes, which cannot be fully represented in SBML Level 3 Version 1 core
- Filamin [cytosol] [cytosol]: symbol species_446328; Reactome R-HSA-446328; Reactome R-MMU-446328; Reactome R-RNO-446328; Reactome R-CFA-446328; Reactome R-BTA-446328; Reactome R-SSC-446328; Reactome R-DRE-446328; Reactome R-XTR-446328. Derived from a Reactome DefinedSet. This is a list of alternative entities, any of which can perform the given function
- PARVB [cytosol] [cytosol]: symbol species_446016; Reactome R-HSA-446016; Reactome R-MMU-446016; Reactome R-RNO-446016; Reactome R-CFA-446016; Reactome R-BTA-446016; Reactome R-SSC-446016; Reactome R-DRE-446016; Reactome R-XTR-446016. Derived from a Reactome EntityWithAccessionedSequence. This is a protein
- Nephrin dimer:adherins junction-associated proteins [plasma membrane] [plasma membrane]: symbol species_451387; Reactome R-HSA-451387. Derived from a Reactome Complex. Here is Reactomes nested structure for this complex: (O43707, 2xO60500, P35609, Q96J84, Q86UL8, Q13813, Q08043, P12814, Q01082). Reactome uses a nested structure for complexes, which cannot be fully represented in SBML Level 3 Version 1 core
- TYROBP [plasma membrane] [plasma membrane]: symbol species_198087; Reactome R-HSA-198087; Reactome R-MMU-2326825; Reactome R-RNO-198087; Reactome R-SSC-198087; Reactome R-SSC-198087-2; Reactome R-SSC-198087-3; Reactome R-DRE-198087; Reactome R-XTR-198087. Derived from a Reactome EntityWithAccessionedSequence. This is a protein
- Nectin-3:Necl-2 trans heterodimer [cell junction] [cell junction]: symbol species_420578; Reactome R-HSA-420578; Reactome R-MMU-420578; Reactome R-RNO-420578; Reactome R-CFA-420578; Reactome R-BTA-420578; Reactome R-SSC-420578; Reactome R-DRE-420578; Reactome R-XTR-420578. Derived from a Reactome Complex. Here is Reactomes nested structure for this complex: (Q9NQS3, Q9BY67). Reactome uses a nested structure for complexes, which cannot be fully represented in SBML Level 3 Version 1 core
- alpha/beta parvin [cytosol] [cytosol]: symbol species_446032; Reactome R-HSA-446032; Reactome R-MMU-446032; Reactome R-RNO-446032; Reactome R-CFA-446032; Reactome R-BTA-446032; Reactome R-SSC-446032; Reactome R-DRE-446032; Reactome R-XTR-446032. Derived from a Reactome CandidateSet. A list of entities, one or more of which might perform the given function
- F11R [plasma membrane] [plasma membrane]: symbol species_197845; Reactome R-HSA-197845; Reactome R-MMU-197845; Reactome R-RNO-197845; Reactome R-CFA-197845; Reactome R-BTA-197845; Reactome R-SSC-197845; Reactome R-DRE-197845; Reactome R-XTR-197845. Derived from a Reactome EntityWithAccessionedSequence. This is a protein
- SIRPG [plasma membrane] [plasma membrane]: symbol species_197571; Reactome R-HSA-197571; Reactome R-MMU-197571; Reactome R-MMU-197571-2; Reactome R-MMU-197571-3; Reactome R-MMU-197571-4; Reactome R-MMU-197571-5; Reactome R-MMU-197571-6; Reactome R-MMU-197571-7. Derived from a Reactome EntityWithAccessionedSequence. This is a protein
- claudin trans-homodimer [cell junction] [cell junction]: symbol species_421252; Reactome R-HSA-421252. Derived from a Reactome Complex. Here is Reactomes nested structure for this complex: (2xP56746, 2xO75508, 2xO95471, 2xO95500, 2xP56748, 2xP56749, 2xP78369, 2xO95484, 2xQ9Y5I7, 2xO15551, 2xQ8N6F1, 2xO95832, 2xQ8N7P3, 2xP56880, 2xO14493, 2xP56747, 2xP56750, 2xO00501, 2xQ96B33, 2xP56856, 2xP57739). Reactome uses a nested structure for complexes, which cannot be fully represented in SBML Level 3 Version 1 core
- N-WASP [cytosol] [cytosol]: symbol species_201873; Reactome R-HSA-201873; Reactome R-MMU-201873; Reactome R-RNO-201873; Reactome R-CFA-201873; Reactome R-BTA-201873; Reactome R-SSC-201873; Reactome R-DRE-201873; Reactome R-GGA-201873. Derived from a Reactome EntityWithAccessionedSequence. This is a protein
- PVRL3 dimer [plasma membrane] [plasma membrane]: symbol species_420590; Reactome R-HSA-420590; Reactome R-MMU-420590; Reactome R-RNO-420590; Reactome R-CFA-420590; Reactome R-BTA-420590; Reactome R-SSC-420590; Reactome R-DRE-420590; Reactome R-XTR-420590. Derived from a Reactome Complex. Here is Reactomes nested structure for this complex: (2xQ9NQS3). Reactome uses a nested structure for complexes, which cannot be fully represented in SBML Level 3 Version 1 core
- ANG [extracellular region] [extracellular region]: symbol species_5692435; Reactome R-HSA-5692435; Reactome R-MMU-5692435; Reactome R-RNO-5692435; Reactome R-BTA-5692435; Reactome R-BTA-5692435-2; Reactome R-BTA-5692435-3; Reactome R-BTA-5692435-4; Reactome R-DRE-5692435. Derived from a Reactome EntityWithAccessionedSequence. This is a protein
- KIRREL [plasma membrane] [plasma membrane]: symbol species_8954311; Reactome R-HSA-8954311; Reactome R-MMU-8954311; Reactome R-RNO-8954311; Reactome R-CFA-8954311; Reactome R-BTA-8954311; Reactome R-SSC-8954311; Reactome R-DRE-8954311; Reactome R-GGA-8954311. Derived from a Reactome EntityWithAccessionedSequence. This is a protein
- FERMT2 [cytosol] [cytosol]: symbol species_430275; Reactome R-HSA-430275; Reactome R-MMU-430275; Reactome R-RNO-430275; Reactome R-CFA-430275; Reactome R-BTA-430275; Reactome R-SSC-430275; Reactome R-DRE-430275; Reactome R-XTR-430275. Derived from a Reactome EntityWithAccessionedSequence. This is a protein

Reactions
1. p-4Y-SIRPA:CD47 binds GRB2-1: GRB2-1 [cytosol] [cytosol] + p-Y429,Y453,Y470,Y496-SIRPA:CD47 [plasma membrane] [plasma membrane] => p-Y428,Y452,Y469,Y495-SIRPA:CD47:GRB2-1 [plasma membrane] [plasma membrane]
   Reactome R-HSA-391153, PMID 9062191
   GRB2 binds to phosphorylated tyrosine residues in SIRP alpha (SIRPA) in vitro; this interaction has negative regulatory effects on cellular responses induced by growth factors, oncogenes or insulin.
2. Interaction of nephrin with adherens junction-associated proteins: adherens junction-associated proteins [cytosol] [cytosol] + NPHS1 dimer:KIRREL [plasma membrane] [plasma membrane] => Nephrin dimer:adherins junction-associated proteins [plasma membrane] [plasma membrane]
   Reactome R-HSA-451403, PMID 15994232
   The nephrin-slit diaphragm protein complex contains a group of scaffolding proteins that function to connect junctional membrane proteins to the actin cytoskeleton and signaling cascades. By mass spectrometry four of the proteins identified, alphaII spectrin, betaII spectrin, alpha-actinin, and IQGAP1, represent adherens junction-associated proteins, and two, MAGI-2/S-SCAM and CASK, represent MAGUK family scaffolding proteins that associate with Ig superfamily proteins. The presence of these proteins in slit diaphragms and their association with nephrin suggests that they may form a scaffolding protein complex in the podocyte slit diaphragm and thus contribute to the regulation of ultrafiltration by binding slit membrane proteins and establishing their cytosolic connections.
3. Necl-1:Nectin 3 trans heterodimer interaction: PVRL3 [plasma membrane] [plasma membrane] + CADM3 [plasma membrane] [plasma membrane] => Necl-1:Nectin-3 trans heterodimer [cell junction] [cell junction]
   Reactome R-HSA-420584, PMID 11544254, PMID 15741237
   Necl-1 displays Ca2+-independent heterophilic cell-cell adhesion activity with Nectin-3 (Kakunaga et al., 2005).
4. Claudins create paired strands through homophilic and heterophilic cis and trans interactions: 2 Claudin [plasma membrane] [plasma membrane] => claudin trans-homodimer [cell junction] [cell junction]
   Reactome R-HSA-420019, PMID 16460278, PMID 11283726, PMID 16537104
   Claudins are the major cell adhesion molecules in tight junctions and are involved in regulating the paracellular flux of water-soluble molecules between adjacent cells (reviewed in (Furuse and Tsukita, 2006). Claudins create paired strands through homophilic and heterophilic cis and trans interactions. A strand of one cell associates laterally with a strand in the apposing membrane of an adjacent cell creating a paired TJ strand (Tsukita et al., 2001). The TJ strands contain aqueous pores with size and charge selectivity that are permeable to water-soluble molecules. Differences in the barrier properties in epithelia of different tissues have been explained by the expression of a unique set of claudins in a given tissue (Van Itallie and Anderson, 2006). 24 claudins were identified in huma
5. BP230 is recruited to the hemidesmosome: Integrin alpha 6:beta 4:Plectin:BP180:Laminin-322 complex [plasma membrane] [plasma membrane] + BP230 [plasma membrane] [plasma membrane] => BP230:BP180:Plectin:integrin alpha 6 beta 4:Laminin 332 [plasma membrane] [plasma membrane]
   Reactome R-HSA-432956, PMID 10637308
   Following the association of BP180 with the forming hemidesmosome, BP230 is recruited through associations with BP180 and a region on beta 4 integrin that includes the C-terminal 21 amino acids of the connecting segment and the second pair of FNIII repeats (Hopkinson et al.,2000).
6. PARVA associates with Paxillin: PXN [plasma membrane] [plasma membrane] + PARVA [cytosol] [cytosol] => PARVA:Paxillin [plasma membrane] [plasma membrane]
   Reactome R-HSA-446322, PMID 18508764, PMID 18940607
   The focal adhesion protein alpha-parvin, interacts with paxillin, through the C-terminal CH-containing fragment of the alpha-parvin and paxillin LD motif (Wang et al., 2008; Lorenz et al., 2008). This interaction likely contributes to the localization of the PINCH-ILK-parvin complexes to focal adhesions.
7. Nephrin interacts with Podocin: p-Y1158,Y1176,Y1193,Y1217-NPHS1:KIRREL:FYN [plasma membrane] [plasma membrane] + Podocin oligomer [plasma membrane] [plasma membrane] => Podocin:p-Nephrin:Fyn:NEPH1 [plasma membrane] [plasma membrane]
   Reactome R-HSA-373734, PMID 11562357, PMID 11733557, PMID 14570703
   NPHS2 encodes podocin, a protein exclusively expressed in podocytes in developing and mature glomeruli. Podocin is a member of the stomatin protein family with a short N terminal domain, a membrane-anchoring region, and a cytosolic C-terminal domain. Podocin accumulates in an oligomeric form in lipid rafts of the slit diaphragm. The C-terminal domain of Podocin binds to the cytoplasmic domain of nephrin thus it may function as a scaffolding protein connecting nephrin with the actin cytoskeleton. Beside nephrin it was shown that podocin also interacts with several other SD proteins, hence forming functional microdomains
8. Nephrin binds NCK: p-Y1158,Y1176,Y1193,Y1217-NPHS1:KIRREL:FYN [plasma membrane] [plasma membrane] + NCK1,NCK2 [cytosol] [cytosol] => NEPH1:p-Nephrin:Fyn:NCK [plasma membrane] [plasma membrane]
   Reactome R-HSA-373724, PMID 16525419, PMID 16630808, PMID 19443634
   Nephrin tyrosine phosphorylation regulates podocyte cell morphology via NCK adaptor proteins. NCK via its SH2 domain interacts with the three phosphotyrosines (1176, 1193 and 1217) on nephrin, and through its SH3 domain can recruit several other proteins involved in the regulation of the actin cytoskeleton such as N WASP, WIP, ARP2/3 and PAK to the slit diaphragm. The importance of this mechanism is the maintenance of the filtration barrier. When rapid actin polymerization and cytoskeletal reorganization is needed, for example during development or injury and repair, the level of nephrin phosphorylation increases and leads to recruitment of NCK and its downstream effectors to the cytoplasmic side of the slit diaphragm.
9. Nephrin mediated activation of N-WASP: NEPH1:p-Nephrin:Fyn:NCK [plasma membrane] [plasma membrane] + N-WASP [cytosol] [cytosol] => NEPH1:p-Nephrin:Fyn:NCK:N-WASP [plasma membrane] [plasma membrane]
   Reactome R-HSA-532603, PMID 16525419, PMID 11340081
   The NCK adaptor protein binds to a proline rich region on WASP and N-WASP through its SH3 domains and has been implicated in the recruitment of WASP/N-WASP to sites of tyrosine phosphorylation. NCK stimulates actin nucleation by N WASP:Arp2/3 complexes. Recruitment of NCK to phosphorylated YDxV sites on nephrin could therefore directly control the cytoskeletal actin architecture of podocytes.
10. ANG binds F-actin: F-actin [plasma membrane] [plasma membrane] + ANG [extracellular region] [extracellular region] => F-actin:ANG [plasma membrane] [plasma membrane]
   Reactome R-HSA-5692437, PMID 19354288, PMID 25372031
   Angiogenin (ANG) binds to F-actin on the surface of endothelial cells. Once bound, ANG is endocytosed and translocated to the nucleus where it stimulates ribosomal RNA syntheses which induce vascularisation of normal and malignant tissues (Dickson et al. 2009). Defects in ANG can cause amyotrophic lateral sclerosis 9 (ALS9; MIM:611895), a fatal progressive neurodegenerative disorder characterised by the preferential loss of motor neurons in the brain stem, motor cortex and spinal cord, resulting in paralysis and respiratory failure between 3 to 5 years of onset of symptoms (Padhi et al. 2014).
11. Nephrin trans-homophilic interaction: 2 NPHS1 [plasma membrane] [plasma membrane] => NPHS1 dimer [plasma membrane] [plasma membrane]
   Reactome R-HSA-373732, PMID 14633607, PMID 10393930, PMID 10541305, PMID 15545998, PMID 12660326, PMID 17893108
   Foot processes are slender, actin rich protrusions of the cytoplasm that are anchored to the glomerular basement membrane. Adjacent foot processes are laterally interconnected by a highly specialized cell-cell junction, the slit diaphragm (SD). Nephrin (NPHS1) is the critical structural component within the slit diaphragm. Nephrin molecules of adjacent foot processes from neighboring podocytes interact with each other in the middle of the slit diaphragm forming a filter with a zipper like structure and with pores just the size of albumin on both sides of the midline density.
12. p-4Y-SIRPA:CD47:SKAP2 binds FYB: p-Y429,Y453,Y470,Y496-SIRPA:CD47:SKAP2 [plasma membrane] [plasma membrane] + FYB [cytosol] [cytosol] => p-Y429,Y453,Y470,Y496y-SIRPA:CD47:SKAP2:FYB [plasma membrane] [plasma membrane]
   Reactome R-HSA-391151, PMID 10469599, PMID 12023008
   The Fyn binding protein FYB (SLAP130, ADAP) has been found to associate with SIRP alpha (SIRPA). Recruitment of FYB to SIRPA requires SKAP2.
13. Nectin-2:Nectin 3 trans heterodimer interaction: Nectin-2 cis homodimer [plasma membrane] [plasma membrane] + PVRL3 dimer [plasma membrane] [plasma membrane] => Nectin-2:PVRL3 transheterodimer [cell junction] [cell junction]
   Reactome R-HSA-420591, PMID 11544254
   Nectin-2 and Nectin-3 interact forming a trans heterodimer.
14. BP230 interacts with keretin K5/K14: Keratin 5/14 [cytosol] [cytosol] + CD151:BP230:BP180:Plectin:Integrin alpha 6 beta 4: Laminin [plasma membrane] [plasma membrane] => Type II hemidesmosome [plasma membrane] [plasma membrane]
   Reactome R-HSA-446077, PMID 12802069
   BP230 interacts with cytokeratins K5/K14 (Fontao et al., 2003).
15. Interaction of IQGAP1 with nephrin: NPHS1 dimer:KIRREL [plasma membrane] [plasma membrane] + IQGAP1 [plasma membrane] [plasma membrane] => Nephrin dimer:IQGAP1 [plasma membrane] [plasma membrane]
   Reactome R-HSA-451377, PMID 15634346, PMID 15331416, PMID 15994232, PMID 10611248
   IQGAP1, an effector protein of the small GTPases Rac1 and Cdc42 and a putative regulator of cell-cell adherens junctions, is expressed in podocytes at significant levels, and located in the immediate vicinity of the slit diaphragm. IQGAP1 is identified as one of the interacting partners of nephrin. This interaction takes place strictly and specifically between the C-terminal half of the nephrin intracellular domain and IQGAP1. IQGAP1 knock-out mouse does not have any obvious nephrotic phenotype, hence IQGAP1 function can either be substituted by other proteins or its role in vivo is much less important than that attributed to it from cell culture experiments.
16. Interaction of Plectin with Integrin beta 4: PLEC [cytosol] [cytosol] + Integrin alpha6beta4 [plasma membrane] [plasma membrane] => Integrin alpha 6:beta 4:Plectin complex [plasma membrane] [plasma membrane]
   Reactome R-HSA-432909, PMID 19242489, PMID 10525545, PMID 9264458, PMID 14668477
   The actin-binding domain of plectin interacts with the first pair of FNIII repeats and the N-terminal 35 amino acids of the connecting segment of integrin b4 ( Geerts et al., 1999; Niessen et al., 1997; Koster et al., 2004). This interaction is thought to be the initial step in hemidesmosome (HD) assembly and is critical for the mechanical stability of the HD. This interaction is destabilized when HD disassembly is required, for example, to allow cell migration during wound healing. The Integrin a6b4 also associates extracellularly with laminin-332 (See Koster et al., 2003).
17. Necl-2:Nectin 3 trans heterodimer interaction: CADM1 [plasma membrane] [plasma membrane] + PVRL3 [plasma membrane] [plasma membrane] => Nectin-3:Necl-2 trans heterodimer [cell junction] [cell junction]
   Reactome R-HSA-420595, PMID 12759359
   Necl-2 and Nectin 3 form a trans heterodimer.
18. p-4Y-SIRPA:CD47 binds SKAP2: SKAP2 [cytosol] [cytosol] + p-Y429,Y453,Y470,Y496-SIRPA:CD47 [plasma membrane] [plasma membrane] => p-Y429,Y453,Y470,Y496-SIRPA:CD47:SKAP2 [plasma membrane] [plasma membrane]
   Reactome R-HSA-391157, PMID 10469599
   SRC-family-associated phosphoprotein 2 (SCAP2) has been shown to bind to SIRP alpha. Evidence from immunoprecipitation experiments performed in COS-7 lysates suggests that the SH3 domain of SCAP2 is involved in the interaction.
19. Mig-2 recruits Migfilin to the cell-ECM adhesions: FBLIM1 [cytosol] [cytosol] + FERMT2 [cytosol] [cytosol] => MIG-2:MIGFILIN [cytosol] [cytosol]
   Reactome R-HSA-430341, PMID 12679033
   Migfilin functions in cell shape modulation regulating filamin-mediated cross-linking and stabilization of actin filaments. Migfilin is recruited to cell–Extra Cellular Matrix adhesion sites in a variety of fibroblasts, epithelial, and endothelial cells by interaction with Mig-2 (Tu et al., 2003).
20. PARVB/Affixin interacts with alpha PIX: PARVB [cytosol] [cytosol] + ARHGEF6 [cytosol] [cytosol] => ParvB/Affixin:Alpha-Pix [cytosol] [cytosol]
   Reactome R-HSA-432946, PMID 12499396, PMID 15005707, PMID 16314921
   The Rho GTPases, Cdc42 and Rac1, play critical roles in cell migration by integrating cell-substrate adhesion and actin polymerization. PARVB/affixin appears to participate in the activation of Rac and Cdc42 by associating with alpha PIX through its CH1 domain (Mishima et al., 2004; Rosenberger et al., 2005). This activity of PARVB/affixin could promote the polymerization of actin through the activation of downstream effectors of Rac1/Cdc42, including WASP-Arp2/3 and Mena/VASP. Alpha-PIX, ILK and PARVB can be found at the leading edge of spreading cells (Rosenberger et al., 2005 ), and it is likely that activation of Rac1 and Cdc42 at the lamellipodia in some cells is stimulated by interactions of aPIX with PARVB and regulated by interaction of ILK and PARVB (see Sepulveda and Wu, 2005 ).
21. Phosphorylation of nephrin by FYN: 4 ATP [cytosol] [cytosol] + NPHS1 dimer:KIRREL:FYN [plasma membrane] [plasma membrane] => p-Y1158,Y1176,Y1193,Y1217-NPHS1:KIRREL:FYN [plasma membrane] [plasma membrane] + 4 ADP [cytosol] [cytosol]
   catalyst: NPHS1 dimer:KIRREL:FYN [plasma membrane] [plasma membrane]
   Reactome R-HSA-373747, GO:0004713, EC 2.7.10.2, PMID 16543952, PMID 12846735, PMID 12668668, PMID 15579503, PMID 18033240
   Nephrin has eight putative phosphorylation sites, which nicely match with substrate sites for the Src kinase family. Nephrin, is tyrosine phosphorylated by the Src family tyrosine kinase, Fyn in developing and injured podocytes. Phosphorylation of three of these tyrosines (1176, 1193 and 1217) results in the formation of a preferred binding motif (YDXV) for the SH2 domain of the adaptor protein NCK, which is one of the bricks linking Nephrin to the cytoskeleton. Phosphorylation of tyrosine 1158 results in a binding motif for the p85 regulatory subunit of PI3K.
22. Migfilin interacts with VASP: VASP [cytosol] [cytosol] + FBLIM1 [cytosol] [cytosol] => MIGFILIN:VASP [cytosol] [cytosol]
   Reactome R-HSA-446364, PMID 16531412
   Migfilin interacts with VASP and regulates VASP localization to cell-matrix adhesions (Zhang et al., 2006). Interaction between migfilin and VASP is critical for migfilin-mediated regulation of cell migration (Zhang et al., 2006).
23. PARVB interacts with Alpha-actinin: ACTN1 [cytosol] [cytosol] + PARVB [cytosol] [cytosol] => PARVB:alpha actinin [cytosol] [cytosol]
   Reactome R-HSA-430308, PMID 15159419
   PARVB interacts with the actin cross-linking protein Alpha-actinin (Yamaji et al. 2004). The ILK-PARVB complex may serve as an integrin-anchoring site for alpha-actinin and thereby mediate integrin signaling to alpha-actinin, which has been shown to play an important role in actin polymerization at focal adhesions (Yamaji et al., 2004).
24. BP180 interacts extracellularly with Laminin 332: Laminin-332 [extracellular region] [extracellular region] + Integrin alpha6:beta4:Plectin:BP180 complex [plasma membrane] [plasma membrane] => Integrin alpha 6:beta 4:Plectin:BP180:Laminin-322 complex [plasma membrane] [plasma membrane]
   Reactome R-HSA-446089, PMID 12482924
   BP180 interacts with Plectin following the association of Plectin with Integrin b4 (b4) (Koster et al., 2003). It is not clear whether the binding of BP180 to Plectin and b4 occurs sequentially or at the same time as the interaction between BP180 and Laminin?332.
25. SIRP gamma binds CD47: SIRPG [plasma membrane] [plasma membrane] + CD47 [plasma membrane] [plasma membrane] => SIRP gamma:CD47 [plasma membrane] [plasma membrane]
   Reactome R-HSA-391168, PMID 10572074, PMID 15383453, PMID 15294972, PMID 16691243
   SIRP gamma (SIRPG) is expressed by T cells and has been shown to engage with CD47, albeit with lower affinity than SIRP alpha. The engagement of SIRPG on the surface of T cells increased cell-cell adhesion.
26. Nectin-1:PVRL3 trans heterodimer formation: PVRL3 dimer [plasma membrane] [plasma membrane] + Nectin-1 cis homodimer [plasma membrane] [plasma membrane] => Nectin-1:PVRL3 trans heterodimer [cell junction] [cell junction]
   Reactome R-HSA-420580, PMID 11544254
   Nectin-1 and Nectin 3 interact forming a trans heterodimer.
27. Phosphorylation of ITIM motif in SIRP alpha: 4 ATP [cytosol] [cytosol] + SIRPA:CD47 [plasma membrane] [plasma membrane] => 4 ADP [cytosol] [cytosol] + p-Y429,Y453,Y470,Y496-SIRPA:CD47 [plasma membrane] [plasma membrane]
   catalyst: SRC-1, PTK2 [cytosol] [cytosol]
   Reactome R-HSA-391156, GO:0004713, EC 2.7.10.2, PMID 17584740, PMID 16691243
   Various growth factors and events such as integrin-mediated cell adhesion to extracellular matrix (ECM) proteins induce the tyrosine phosphorylation of SIRP alpha. The cytoplasmic tail of SIRP alpha has two ITIMs with four tyrosine residues that are potential sites for phosphorylation. Phosphorylation is not dependent on CD47 engagement but the presence of CD47 may enhance the effect. Src family kinases may be involved in the phosphorylation.

This is Cell-Cell communication (SBML model, repository bioc/tidysbml).

Publication: PMID 16691243, PMID 20554646, PMID 17766183, PMID 18837673, PMID 1616050, PMID 12598678
Annotated as: Reactome R-HSA-1500931

Cell-to-Cell communication is crucial for multicellular organisms because it allows organisms to coordinate the activity of their cells. Some cell-to-cell communication requires direct cell-cell contacts mediated by receptors on their cell surfaces. Members of the immunoglobulin superfamily (IgSF) proteins are some of the cell surface receptors involved in cell-cell recognition, communication and many aspects of the axon guidance and synapse formation-the crucial processes during embryonal development (Rougon and Hobert 2003).Processes annotated here as aspects of cell junction organization mediate the formation and maintenance of adherens junctions, tight junctions, and gap junctions, as well as aspects of cellular interactions with extracellular matrix and hemidesmosome assembly. Nephrin protein family interactions are central to the formation of the slit diaphragm, a modified adherens junction. Interactions among members of the signal regulatory protein family are important for the regulation of migration and phagocytosis by myeloid cells. (part 3 of 4)